Methotrexate
Oncorhynchus mykiss, Comparative Toxicogenomics Database, MeSH D008727

Methotrexate binds to protein:
- SLCO1D1 (PMID 25218291)
